Organism: Escherichia coli O7:K1 (strain IAI39 / ExPEC)

Sub-pathway: alpha-ribazole from 5,6-dimethylbenzimidazole
Step 1 of 2: Nicotinate-nucleotide--dimethylbenzimidazole phosphoribosyltransferase, gene cobT (ECIAI39_1056), UniProt B7NR83, EC 2.4.2.21
  5,6-dimethylbenzimidazole + nicotinate beta-D-ribonucleotide = alpha-ribazole 5'-phosphate + nicotinate + H(+) [RHEA:11196]
  Evidence for the pathway: by sequence model

Pathway: alpha-ribazole biosynthesis (nucleoside biosynthesis) in Escherichia coli O7:K1 (strain IAI39 / ExPEC).
